NSE3 (SGD:S000002696)
Organism: Saccharomyces cerevisiae S288C
Type: Gene Ontology causal activity model

Annotated activities:
- NSE3 acts in DNA repair [mutant phenotype: PMID 15738391]
Other statements:
- NSE3 (contributes to SUMO transferase activity (input SMC5; input YKU70)) [direct assay: PMID 15738391]
- NSE3 (located in cytoplasm) [high throughput direct assay: PMID 22842922]
- NSE3 (located in nucleus) [high throughput direct assay: PMID 22842922]
- NSE3 (part of Smc5-Smc6 complex) [direct assay: PMID 15738391]